HK2: a potential regulator of osteoarthritis via glycolytic and non-glycolytic pathways
HK2: a potential regulator of osteoarthritis via glycolytic and non-glycolytic pathways. Chuncha Bao, et al. Cell Commun Signal. 2022;20:132. PMC9426234, F1

The pivotal role of HK2 in the glycolytic pathway. HK2 can catalyze the conversion of glucose to glucose-6-phosphate (G-6-P). Subsequently, G-6-P initiated the main pathway of glucose utilization, including glycolysis. There are five isotypes of HK family are founded in mammals: HK1, HK2, HK3, HK4 and HKDC1, the expression levels in various tissues and cells are different. HK1 is ubiquitous in mammalian tissues and has a high content in the brain. HK2 is a major regulated isoform in various types of tissues cell lines, and mainly found to be expressed in musculoskeletal system and heart cells. HK3 was mainly distributed in bone marrow, lung and spleen. HK4 regulates insulin secretion, glucose uptake, glycogen synthesis and decomposition in liver. HKDC1 is widely expressed in the pharynx, thymus, colon, and eyes

Candidate Homo sapiens genes, from OCR of the figure and alias matching: HK1, HK2, HK3, HKDC1
Candidate Mus musculus genes, from OCR of the figure and alias matching: di, Hk, Hk1, Hk2, Hk3, Hkdc1
